Organism: Photorhabdus laumondii subsp. laumondii (strain DSM 15139 / CIP 105565 / TT01) (Photorhabdus luminescens subsp. laumondii)

Sub-pathway: dUMP from dCTP (dUTP route)
Step 1 of 2: dCTP deaminase, gene dcd (plu1557), UniProt Q7N6J3, EC 3.5.4.13
  dCTP + H2O + H(+) = dUTP + NH4(+) [RHEA:22680]
  Function: Catalyzes the deamination of dCTP to dUTP.
  Evidence for the pathway: by sequence model
Step 2 of 2: Deoxyuridine 5'-triphosphate nucleotidohydrolase, gene dut (plu4867), UniProt Q7MAX3, EC 3.6.1.23
  dUTP + H2O = dUMP + diphosphate + H(+) [RHEA:10248]
  Cofactors: Mg(2+)
  Evidence for the pathway: by sequence model

Pathway: dUMP biosynthesis (pyrimidine metabolism) in Photorhabdus laumondii subsp. laumondii (strain DSM 15139 / CIP 105565 / TT01) (Photorhabdus luminescens subsp. laumondii).
